Organism: Homo sapiens

Regulation collected from pathway and interaction resources:
- EXOC1+EXOC2+EXOC3+EXOC4+EXOC5+EXOC6B+EXOC7+EXOC8 complex activates [this complex] [SIGNOR; PMID 30205058]
- EXOC1+EXOC2+EXOC3+EXOC4+EXOC5+EXOC6+EXOC7+EXOC8 complex activates [this complex] [SIGNOR; PMID 30205058]
- TGFBRAP1+VPS11+VPS16+VPS18+VPS33A+VPS8 complex activates [this complex] [SIGNOR; PMID 23351085]
- VPS11+VPS16+VPS18+VPS33A+VPS39+VPS41 complex activates [this complex] [SIGNOR; PMID 23351085]
- STXBP1 (Syntaxin-binding protein 1) induces transcription of [this complex] [SIGNOR; PMID 30267828]
- UNC13A (Protein unc-13 homolog A) induces transcription of [this complex] [SIGNOR; PMID 30267828]
- UNC13B (Protein unc-13 homolog B) induces transcription of [this complex] [SIGNOR; PMID 30267828]

Intercellular roles and location: plasma membrane

Target: SNAP25+STX1A+VAMP2
Identifier: complex of P60880_P63027_Q16623